L-cysteine biosynthesis I

Source: MetaCyc pathway diagram

Processes:
1. acetyl-CoA + ser => O-acetyl-L-serine + coenzyme A
   catalysed by: SAT1; SAT (inhibited by cys [cytoplasm]); SAT; CysE (inhibited by cys, gly, ser, ala); DcsE
2. O-acetyl-L-serine + hydrogen sulfide <=> cys + H+ + acetate
   catalysed by: OasC; DcsD; CysM; cysteine synthase / selenocysteine synthase; OasA1; CysK; OasB

Identifier: CYSTSYN-PWY
